Relations of Homo sapiens ATP6V0A4 in Recon X, through Pathway Commons
Pathway Commons derived these pairs by rule from the database's reactions. Any PMIDs belong to those reactions, and may not test the pair.

ATP6V0A4 catalyses a step that follows the step catalysed by ABTB2 [PMID 1657986, 10224039, 12054464, 12628346]; AQP8 [PMID 10224039, 12628346, 15749715]; CA1 [PMID 120192, 234739, 1554744, 2169869, 3080418, 4994926 and 21 more]; CA12 [PMID 7574487, 10224039, 11101628, 11172051, 11676494, 12628346 and 1 more]; CA13 [PMID 120192, 234739, 1554744, 2169869, 3080418, 4994926 and 21 more]; CA2 [PMID 120192, 234739, 1554744, 2169869, 3080418, 4994926 and 21 more]; CA3 [PMID 120192, 234739, 1554744, 2169869, 3080418, 4994926 and 21 more]; CA4 [PMID 7574487, 10224039, 11101628, 11172051, 11676494, 12628346 and 1 more]; CA7 [PMID 120192, 234739, 1554744, 2169869, 3080418, 4994926 and 21 more]; CA9 [PMID 7574487, 10224039, 11101628, 11172051, 11676494, 12628346 and 1 more]; CAT [PMID 1657986, 10224039, 12054464, 12628346]; ITPA [PMID 10224039, 10727395, 12628346]; NME1 [PMID 10224039, 12628346]; NME1-NME2 [PMID 10224039, 12628346]; NME2 [PMID 10224039, 12628346]; NME3 [PMID 10224039, 12628346]; NME4 [PMID 10224039, 12628346]; NME5 [PMID 10224039, 12628346]; NME6 [PMID 10224039, 12628346]; NME7 [PMID 10224039, 12628346]; NUDT2 [PMID 7767787, 9479504, 10224039, 12628346]; PKLR [PMID 1896471, 2040271, 3126495, 10224039, 11960989, 12628346 and 5 more]; PKM [PMID 1896471, 2040271, 3126495, 10224039, 11960989, 12628346 and 5 more]; SGPL1 [PMID 1459, 8132483, 10224039, 12628346, 14598172, 18406340]; SLC25A19 [PMID 10224039, 11226231, 12628346].
ATP6V0A4 catalyses a step that follows the step catalysed by SLC25A4 [PMID 2648994, 5840415, 5857365, 9587671, 10224039, 11809823 and 4 more]; SLC5A1 [PMID 2490366, 8063771, 10224039, 11024018, 11034615, 12628346 and 1 more]; TMEM54 [PMID 10224039, 12628346].
ATP6V0A4 catalyses a step that precedes the step catalysed by AK1 [PMID 40615, 10224039, 11912132, 12628346, 17662945]; AK5 [PMID 9434148, 10224039, 12628346]; AK7 [PMID 10224039, 12628346]; GUK1 [PMID 177353, 211390, 6248551, 8663313, 10224039, 12628346 and 1 more]; MTAP [PMID 2543672, 3091600, 6785752, 10224039, 12628346, 16000004 and 2 more]; NME1 [PMID 10224039, 12628346]; NME1-NME2 [PMID 10224039, 12628346]; NME2 [PMID 10224039, 12628346]; NME3 [PMID 10224039, 12628346]; NME4 [PMID 10224039, 12628346]; NME5 [PMID 10224039, 12628346]; NME6 [PMID 10224039, 12628346]; NME7 [PMID 10224039, 12628346]; PKLR [PMID 1896471, 2040271, 3126495, 10224039, 11960989, 12628346 and 5 more]; PKM [PMID 1896471, 2040271, 3126495, 10224039, 11960989, 12628346 and 5 more]; PYGB [PMID 2667896, 3346228, 10224039, 10949035, 12628346, 17662945]; PYGL [PMID 2667896, 3346228, 10224039, 10949035, 12628346, 17662945]; PYGM [PMID 2667896, 3346228, 10224039, 10949035, 12628346, 17662945]; RRM1 [PMID 10224039, 12628346, 14729598]; RRM2 [PMID 10224039, 12628346, 14729598]; SGPL1 [PMID 1459, 8132483, 10224039, 12628346, 14598172, 18406340]; SLC25A4 [PMID 2648994, 5840415, 5857365, 9587671, 10224039, 11809823 and 4 more]; TMEM54 [PMID 10224039, 12628346].
ATP6V0A4 controls consumption of ATP(4-) [PMID 10224039, 12628346, 17662945]; water [PMID 10224039, 12628346, 17662945].
ATP6V0A4 controls production of ADP [PMID 10224039, 12628346]; hydrogenphosphate [PMID 10224039, 12628346, 17662945]; proton [PMID 10224039, 12628346].
ATP6V0A4 is in a complex with ATP6V0B [PMID 14681455, 32001091, 33065002]; ATP6V0C [PMID 14681455, 32001091, 33065002]; ATP6V0D1; ATP6V0D2; ATP6V0E1.